Ortholog: 2,4-diaminopentanoate dehydrogenase
KEGG ortholog K21672
Symbol: ord
EC: 1.4.1.12, 1.4.1.26

Reactions catalysed
* 5-Aminopentanoate <=> D-Proline (R02825)
* (2R,4S)-2,4-Diaminopentanoate + H2O + NAD+ <=> 2-Amino-4-oxopentanoic acid + Ammonia + NADH + H+ (R04200)
* (2R,4S)-2,4-Diaminopentanoate + NADP+ + H2O <=> 2-Amino-4-oxopentanoic acid + NADPH + Ammonia + H+ (R04201)
* (2R,5S)-2,5-Diaminohexanoate + H2O + NAD+ <=> 2-Amino-5-oxohexanoate + Ammonia + NADH + H+ (R04687)
* (2R,5S)-2,5-Diaminohexanoate + H2O + NADP+ <=> 2-Amino-5-oxohexanoate + Ammonia + NADPH + H+ (R04688)

Pathways
* Lysine degradation (map00310)
* Arginine and proline metabolism (map00330)
* D-Amino acid metabolism (map00470)
* Metabolic pathways (map01100)

Functional classification
* Enzymes > 1. Oxidoreductases > 1.4  Acting on the CH-NH2 group of donors > 1.4.1  With NAD+ or NADP+ as acceptor > 1.4.1.12  2,4-diaminopentanoate dehydrogenase
* Enzymes > 1. Oxidoreductases > 1.4  Acting on the CH-NH2 group of donors > 1.4.1  With NAD+ or NADP+ as acceptor > 1.4.1.26  2,4-diaminopentanoate dehydrogenase (NAD+)

Cross-references
* GO: 0047530

References
* Somack R and Costilow RN. 2,4-diaminopentanoic acid C 4 dehydrogenase. Purification and properties of the protein. J Biol Chem 248:385-8 (1973) PMID:4684685
* Fonknechten N et al. A conserved gene cluster rules anaerobic oxidative degradation of L-ornithine. J Bacteriol 191:3162-7 (2009) doi:10.1128/JB.01777-08
